# SH2D1A
Organism: Homo sapiens
Identifier: O60880
Protein name: SH2 domain-containing protein 1A

Regulation collected from pathway and interaction resources:
SLAMF1 (Signaling lymphocytic activation molecule) acts on SH2D1A [DOMINO, HINT, HPRD, InnateDB, IntAct, Li2012, Lit-BM-17, SPIKE, Wang; PMID 10607564, 10549287, 11313386, 11389028, 11477068, 11806999, 11823424, 12225753, 12545174, 15841490, 19150402, 20231852, 9774102, 12458214, 14674764]
CD244 (Natural killer cell receptor 2B4) activates SH2D1A [BioGRID, HINT, InnateDB, IntAct, KEGG, SPIKE, Wang; PMID 10358138, 15169881, 11477068, 11489943, 15187115, 15841490, 16920955, 16983070, 19150402, 23346089, 24642916, 26221972]
FYN (Tyrosine-protein kinase Fyn) acts on SH2D1A [BioGRID, HINT, HPRD, PhosphoPoint, SPIKE; PMID 12545174, 12458214, 16983070, 10089404, 16713569]
EGFR (Epidermal growth factor receptor) acts on SH2D1A [DOMINO, HINT, PhosphoPoint, SPIKE; PMID 16273093, 22973453]
ERBB3 (Receptor tyrosine-protein kinase erbB-3) acts on SH2D1A [DOMINO, HINT, PhosphoPoint, SPIKE; PMID 16273093, 22973453]
LCK (Tyrosine-protein kinase Lck) acts on SH2D1A [HINT, HPRD, Lit-BM-17, PhosphoPoint, SPIKE; PMID 15096483, 24688028]
CREB1 (Cyclic AMP-responsive element-binding protein 1) activates SH2D1A [SPIKE; PMID 20864035]
TP53 (Cellular tumor antigen p53) activates SH2D1A [SPIKE, Wang; PMID 18431400]
Signalling regulators without a cited paper, each acts on SH2D1A: NTRK1, NTRK2, NTRK3 [PhosphoPoint]
TP53 (Cellular tumor antigen p53) induces transcription of SH2D1A [DoRothEA-reviews, ExTRI, DoRothEA confidence A; PMID 15378026, 23165210, 18431400]
ATF5 (Cyclic AMP-dependent transcription factor ATF-5) induces transcription of SH2D1A [ExTRI, TRRUST, DoRothEA confidence D; PMID 18832568]
ETS1 (Protein C-ets-1) induces transcription of SH2D1A [ExTRI, NTNU.Curated, RegNetwork, TRED, DoRothEA confidence D; PMID 15459902]
ETS2 (Protein C-ets-2) induces transcription of SH2D1A [ExTRI, NTNU.Curated; PMID 15459902]
FOXP3 (Forkhead box protein P3) regulates transcription of SH2D1A [HTRIdb; PMID 20554955]
STAT3 (Signal transducer and activator of transcription 3) induces transcription of SH2D1A [ExTRI, NTNU.Curated; PMID 10880233]
Binding partners, no direction known: ARHGEF6 [DOMINO, HPRD, Lit-BM-17, SPIKE; PMID 16983070]; ARHGEF7 [DOMINO, HINT, HPRD, Lit-BM-17, SPIKE; PMID 16983070]; CD247 [InnateDB, IntAct, Lit-BM-17; PMID 22912825]; CD84 [BioGRID, HINT, HPRD, InnateDB, Lit-BM-17; PMID 12115647, 12928397, 12163025, 12225753, 19150402, 11477068, 11389028]; FYB1 [DOMINO, HPRD, Lit-BM-17, SPIKE; PMID 15096483, 12458214]; LHX4 [HINT, IntAct; PMID 25910212, 25416956]; LY9 [HINT, HPRD, InnateDB, Lit-BM-17; PMID 11389028, 19150402, 26221972, 11477068]; SLAMF6 [HINT, HPRD, InnateDB, IntAct; PMID 11489943, 16920955, 19150402, 22912825, 23346089, 24688028]; SLAMF7 [HINT, HPRD, InnateDB; PMID 19150402, 24642916, 12621057]

Intercellular roles and location: intracellular